Reaction: 3'-Phosphoadenylyl sulfate + beta-Naphthol <-> Adenosine 3',5'-bisphosphate + 2-Naphthyl sulfate (SABIO-RK)

Mus musculus: aryl sulfotransferase (EC 2.8.2.1), Sult1c1 (Q80VR3). Source: Molecular cloning and expression of a cDNA encoding an olfactory-specific mouse phenol sulphotransferase (PMID 9560327).
  3'-Phosphoadenylyl sulfate + beta-Naphthol => Adenosine 3',5'-bisphosphate + 2-Naphthyl sulfate; tissue olfactory organ; rate law Michaelis-Menten; recombinant; pH 6.4, 37 °C; concentration(3'-Phosphoadenylyl sulfate) 1e-05 M, Km(beta-Naphthol) 3.36e-06 ± 4.3e-07 M, Vmax 6.017e-07 ± 9.167e-08 mol s^-1 g^-1, concentration(beta-Naphthol) 1e-07 to 2e-06 M